ca10b (ZFIN:ZDB-GENE-080815-2)
GO-CAM causal activity model. Organism: Danio rerio.

Annotated activities:
- ca10b acts causally upstream of or within swimming behavior [mutant phenotype: PMID 26218428]